Regulon: ThiR regulon
Species: Pyrobaculum calidifontis JCM 11548
Database: RegPrecise 3
Biological process: Thiamine transport; Thiamine biosynthesis
Effector: Thiamine phosphate
Regulator family: [Other]
Regulator locus tag: Pcal_0941
Regulog: ThiR - Thermoproteales
Regulator type: Transcription factor
Regulation mode: repressor
Size: 3 genes in 3 operons
Method: comparative genomics reconstruction; positions are relative to the first gene's start codon

Regulated operons:
- tenA1. Site: TTAATGTTTTTAT at -33 (score 4.2). Genes: tenA1 (Pcal_1316): Thiaminase II (EC 3.5.99.2).
- thiT. Site: ATAATGTATTTAT at -33 (score 4.7). Genes: thiT (Pcal_0348): Predicted thiamin transporter ThiT.
- tenA2. Site: AAAAACCTTTTAT at -33 (score 4.2). Genes: tenA2 (Pcal_1890): Thiaminase.
